ECE2: pathway-derived functional interactions
Reactome functional interaction network. Organism: Homo sapiens.

ECE2 acts on [catalysis] EDN1.
ECE2 is acted on by [expression control] MYC.